(3E)-4,8-dimethylnona-1,3,7-triene biosynthesis I

Organisms with evidence: Arabidopsis thaliana col, Cucumis sativus, Gossypium hirsutum, Malus domestica, Phaseolus lunatus, Populus tremula x Populus tremuloides, Populus trichocarpa x Populus deltoides, Vitis vinifera, Zea mays
Source: MetaCyc

Reaction steps:
1. (2E,6E)-farnesyl diphosphate + H2O => (3R,6E)-nerolidol + diphosphate (EC 4.2.3.49; RXN-11575)
   enzyme: (3R)-(E)-nerolidol synthase [Zea mays], encoded by TPS1 (GRMZM2G049538)
2. H+ + (3R,6E)-nerolidol + NADPH + oxygen => (3E)-4,8-dimethylnona-1,3,7-triene + but-3-en-2-one + NADP+ + 2 H2O (EC 1.14.13.-; RXN-8619)
   no enzyme is linked to this step in the database
3. (2E,6E)-farnesyl diphosphate + H2O => (3S,6E)-nerolidol + diphosphate (EC 4.2.3.48; RXN-8616)
   enzyme: (3S)-(E)-nerolidol synthase, gene not recorded; cofactors: Mg2+
   enzyme: (3S)-nerolidol synthase [Selaginella moellendorffii], encoded by MTPSL22 (SELMODRAFT_413294)
4. (3S,6E)-nerolidol + a reduced [NADPH-hemoprotein reductase] + oxygen => (3E)-4,8-dimethylnona-1,3,7-triene + but-3-en-2-one + an oxidized [NADPH-hemoprotein reductase] + 2 H2O (EC 1.14.14.59; RXN-11911)
   enzyme: DMNT synthase [Arabidopsis thaliana], encoded by CYP82G1 (At3g25180)

Genes (3): TPS1, MTPSL22, CYP82G1

Identifier: PWY-5434
Synonyms: nerolidol biosynthesis,4,8-dimethyl-1,3(E),7-nonatriene biosynthesis; DMNT biosynthesis
Pathway class: (3E)-4,8-dimethylnona-1,3,7-triene biosynthesis
Linked pathways: (2E,6E)-farnesyl diphosphate -> trans, trans-farnesyl diphosphate biosynthesis
Expected taxonomic range: Viridiplantae
References: PMID 14756770, 16580034, 10482672, 10805454, 20658674, 15796607, 21088219, 11607499, 10517823, 20860027, 12481088, 16723271

Summary:
General Background

The two acyclic homoterpenes (3E)-4,8-dimethylnona-1,3,7-triene (DMNT) and 4,8,12-trimethyl-1,3,7,11-tridecatetraene (TMTT) are widespread constituents of flower fragrances [Boland89, Gabler91, Donath95]. These homoterpenes are released from the foliage of many plant species following herbivore damage [Boland92, Dicke94]. These compounds are part of the arsenal used in plant tritrophic 'indirect defense', which uses the volatile compounds to attract predators of the herbivores and help them locate their prey so that they do less damage to the host plants [PMID 10517823, 16723271]. It has been suggested that DMNT might be stored as a β-glucoside of its sesquiterpenoid precursor (3S,6E)-nerolidol and is cleaved by a β-glucosidase contained in the regurgitant of the feeding insect. DMNT would then be generated by an oxidative degradation as exemplified in this pathway. Synthesis of sesquiterpenes occurs in the cytosol, however, several studies have shown that the isoprene units of DMNT originate both from the cytosolic mevalonate pathway I and the plastidic methylerythritol phosphate pathway I [PMID 15796607, 16580034].

About This Pathway

The FPP isoprenoid precursor to this pathway is first acted on by a terpene synthase to form nerolidol. Two different enantiomers may be formed. Different plant species have been observed to contain one or both of these enantiomers (see refs in [Donath95]) and plant enzymes that produce both the R-enantiomer [PMID 12481088] and the S-enantiomer [PMID 10805454, 10482672] have been experimentally identified.

The next step in the pathway is an oxidative degradation. This was long hypothesized to occur through the activity of a cytochrome p450 monooxygenase, but experimental proof was lacking until an Arabidopsis p450 enzyme, CYP82G1, was discovered that can catalyze the formation of DMNT from (3S,6E)-nerolidol when expressed in yeast [PMID 21088219]. CYP82G1 is unlikely to perform this function in planta because Arabidopsis thaliana col does not appear to have a nerolidol synthase. However, several potential orthologs of this enzyme in DMNT-producing species may be good candidates to test for DMNT synthase activty. For example, poplar produces DMNT [PMID 14756770] and has a member of the CYP82 family of enzymes, CYP82L2 with 53% amino acid identity to CYP82G1[PMID 21088219]. Although CYP82G1 acted on the (3S,6E)-nerolidol and a number of other plant species, such as Phaseolus lunatus (lima bean), exclusively act on the S-enantiomer, a broad survey of plants revealed that there are examples of species where both enantiomers can be used [Donath95]. And a direct test revealed that the R-enantiomer can be taken up and used by maize to produce DMNT [PMID 12481088].

Although there is now firm evidence that a cytochrome p450 enzyme can catalyze the formation of DMNT the exact mechanism of enzyme action is still being investigated. For instance, it is possible that CYP82G1 may promote the direct transformation of (3S,6E)-nerolidol to DMNT with the concomittant release of but-1-en-3-one as depicted in this pathway diagram. However, this reaction is labeled a "hypothetical" because this has not been experimentally verified. Interestingly, the formation of but-1-en-3-one has not been detected in reactions using an analogous compound TMTT when CYP82G1 is expressed in yeast (see TMTT biosynthesis)[PMID 21088219]. The authors state that but-1-en-3-one may not be detected because of its high chemical reactivity. However, it is also possible that a two-step conversion may occur that includes the formation of intermediate C-13 compound (E)-geranylacetone. This compound has been detected to exist in numerous plant species such as apple and Eucalyptus falcata [PMID 20860027, 20658674]. Several researchers have examined this (3S,6E)-nerolidol to DMNT chemical conversion in different plants ([Donath95] and see refs in [PMID 21088219]), but further work will be required to clarify the exact manner in which the final step of this pathway is executed.
